References for The Clostridium perfringens Beta-2 Toxin (Beta-2) Family (TC 1.C.69)

Nagahama, M. S. Hayashi, S. Morimitsu, and J. Sakurai. (2003). Biological activities and pore formation of Clostridium perfringens beta toxin in HL 60 cells. J. Biol. Chem. 278: 36934-36941.